Cholesterol degradation in Mycobacterium bovis (strain ATCC BAA-935 / AF2122/97)

Class: Steroid metabolism

Member: Steroid C26-monooxygenase, gene cyp125 (BQ2027_MB3575C), UniProt P63710, EC 1.14.15.29
  cholest-4-en-3-one + 6 reduced [2Fe-2S]-[ferredoxin] + 3 O2 + 5 H(+) = (25S)-3-oxocholest-4-en-26-oate + 6 oxidized [2Fe-2S]-[ferredoxin] + 4 H2O [RHEA:51564] PMID:19846551
  Cofactors: heme
  Evidence for the pathway: curator inference (PMID:19846551)
Member: Cholesterol ring-cleaving hydrolase IpdB subunit, gene ipdB (BQ2027_MB3582), UniProt P63653, EC 4.1.99.-
  (3E)-2-(2-carboxylatoethyl)-3-methyl-6-oxocyclohex-1-ene-1-carboxyl-CoA + H2O => 6-methyl-3,7-dioxodecanedioyl-CoA [RHEA:66364]
  Function: Involved in the final steps of cholesterol and steroid degradation. Opens the last steroid ring of cholesterol by catalyzing the hydrolysis of (3E)-2-(2-carboxylatoethyl)-3-methyl-6-oxocyclohex-1-ene-1-carboxyl-CoA (COCHEA-CoA) to 6-methyl-3,7-dioxodecanedioyl-CoA (MeDODA-CoA).
  Evidence for the pathway: by similarity
